MNXR167501: reaction in the MetaNetX namespace

Reaction: 2-(9Z-octadecenoyl)-glycerol + (9Z)-octadecenoate + H(+) = 1,2-di-(9Z-octadecenoyl)-glycerol + H2O
Mass and charge balanced.
Compounds:
- 2-(9Z-octadecenoyl)-glycerol (MNXM12267; chebi:73990), C21H40O4, charge 0, SMILES CCCCCCCC/C=C\CCCCCCCC(=O)OC(CO)CO
- (9Z)-octadecenoate (MNXM1364393; chebi:30823), C18H33O2, charge -1, SMILES CCCCCCCC/C=C\CCCCCCCC(=O)[O-]
- H(+) (MNXM1; mnx:PROTON), H, charge 1, SMILES [H+]
- 1,2-di-(9Z-octadecenoyl)-glycerol (MNXM5401; chebi:52323), C39H72O5, charge 0, SMILES CCCCCCCC/C=C\CCCCCCCC(=O)OCC(CO)OC(=O)CCCCCCC/C=C\CCCCCCCC
- H2O (WATER; mnx:WATER), H2O, charge 0, SMILES [H]O[H]

The same reaction in each source database:
- Rhea 38659: 1,2-di-(9Z-octadecenoyl)-glycerol + H2O = 2-(9Z-octadecenoyl)-glycerol + (9Z)-octadecenoate + H(+)
